Mannose and fructose metabolism

Organism: Cryptosporidium muris RN66
Source: Library of Apicomplexan Metabolic Pathways (LAMP)

The mannose and fructose metabolism pathway presented here is different from the pathway for Toxoplasma gondii in two aspects. This pathway utilises fructose, a hexose (may be from host) and fructose-6-phosphate, a glycolysis intermediate for the production of important nucleotide sugar GDP-D-mannose in Cryptosporidium species. This is an essential substrate for glycosylphosphatidylinositol (GPI) anchor biosynthesis and synthesis of the anchors for N-glycans (N-glycans biosynthesis). GDP-L-fucose is also synthesised in T. gondii and Plasmodium falciparum, which is missing in Cryptosporidium species. The enzyme mannitol dehydrogenase was identified in all three Cryptosporidium genomes, which is absent in T. gondii gene models. No other enzymes involved in mannitol metabolism were identified so far in these genomes.

Sources and fates of metabolites:
- substrate beta-D-Fructose-6P, from Glycolysis
- product GDP-D-Mannose, used in N-glycan biosynthesis
- substrate beta-D-Fructose, from Starch metabolism, Host
- substrate D-Mannose, from Host
- product D-Mannitol, used in ?

Enzymes:
- Mannitol dehydrogenase; EC Number: 1.1.1.255; Gene id: CMU_039150
- Hexokinase; EC Number: 2.7.1.1; Gene id: CMU_017060
- Mannose-1-phosphate guanylyltransferase; EC Number: 2.7.7.13; Gene id: CMU_013020
- Mannose-6-phosphate isomerase; EC Number: 5.3.1.8; Gene id: CMU_025900
- Phosphomannomutase; EC Number: 5.4.2.8; Gene id: CMU_019080
